A biochemical reaction

Equation:
7(1)-Hydroxychlorophyll a + 2 Reduced ferredoxin + 2 H+ <=> Chlorophyll a + 2 Oxidized ferredoxin + H2O

Compounds:
* H2O (C00001, H2O)
* H+ (C00080, H)
* Reduced ferredoxin (C00138)
* Oxidized ferredoxin (C00139)
* Chlorophyll a (C05306, C55H72MgN4O5)
* 7(1)-Hydroxychlorophyll a (C18151, C55H72MgN4O6)

Substrate-product pairs:
* Chlorophyll a / 7(1)-Hydroxychlorophyll a (RC00269)

Pathways:
* Porphyrin metabolism (map00860)
* Metabolic pathways (map01100)
* Biosynthesis of secondary metabolites (map01110)

Name of this reaction: 7(1)-hydroxychlorophyll a:ferredoxin oxidoreductase
KEGG reaction R09071

Enzymes:
* 7-hydroxymethyl chlorophyll a reductase (EC 1.17.7.2)

Orthologs:
* 7-hydroxymethyl chlorophyll a reductase (HCAR, K18010): Arabidopsis HCAR

Cross-references:
* RHEA: 53547
